MNXR168346: reaction in the MetaNetX namespace

Reaction: H(+) + ADP + 1,2-ditetradecanoyl-sn-glycero-3-phosphate = ATP + 1,2-ditetradecanoyl-sn-glycerol
Mass and charge balanced.
Compounds:
- H(+) (MNXM1; mnx:PROTON), H, charge 1, SMILES [H+]
- ADP (MNXM40333; chebi:456216), C10H12N5O10P2, charge -3, SMILES NC1=NC=NC2=C1N=CN2[C@@H]1O[C@H](COP(=O)([O-])OP(=O)([O-])[O-])[C@@H](O)[C@H]1O
- 1,2-ditetradecanoyl-sn-glycero-3-phosphate (MNXM737415; chebi:83550), C31H59O8P, charge -2, SMILES CCCCCCCCCCCCCC(=O)OC[C@H](COP(=O)([O-])[O-])OC(=O)CCCCCCCCCCCCC
- ATP (MNXM3; chebi:30616), C10H12N5O13P3, charge -4, SMILES NC1=NC=NC2=C1N=CN2[C@@H]1O[C@H](COP(=O)([O-])OP(=O)([O-])OP(=O)([O-])[O-])[C@@H](O)[C@H]1O
- 1,2-ditetradecanoyl-sn-glycerol (MNXM6584; chebi:80651), C31H60O5, charge 0, SMILES CCCCCCCCCCCCCC(=O)OC[C@H](CO)OC(=O)CCCCCCCCCCCCC

The same reaction in each source database:
- Rhea 43444: 1,2-ditetradecanoyl-sn-glycerol + ATP = 1,2-ditetradecanoyl-sn-glycero-3-phosphate + ADP + H(+)
